Reaction catalysed:
- (6aR,11aR)-3,9-dihydroxypterocarpan + reduced [NADPH--hemoprotein reductase] + O2 = (6aS,11aS)-3,6a,9-trihydroxypterocarpan + oxidized [NADPH--hemoprotein reductase] + H2O + H(+)
Rhea reactions: (6aR,11aR)-3,9-dihydroxypterocarpan + reduced [NADPH--hemoprotein reductase] + O2 = (6aS,11aS)-3,6a,9-trihydroxypterocarpan + oxidized [NADPH--hemoprotein reductase] + H2O + H(+) (RHEA:15321)
Cofactors recorded on its proteins: heme (1)

Swiss-Prot proteins (1 in 1 organisms):
- Glycine max (Soybean) (Glycine hispida): CYP93A1 (Q42798)

This is EC 1.14.14.93, 3,9-dihydroxypterocarpan 6a-monooxygenase.
Other names: 3,9-dihydroxypterocarpan 6a-hydroxylase; CYP93A1
Class: Oxidoreductases (EC 1.-.-.-) > Acting on paired donors, with incorporation or reduction of molecular oxygen. The oxygen incorporated need not be derived from O2 (EC 1.14.-.-) > With reduced flavin or flavoprotein as one donor, and incorporation of one atom of oxygen (EC 1.14.14.-)
Comments:
- A cytochrome P450 (heme-thiolate) protein found in soybean.
- The product of the reaction is the biosynthetic precursor of the glyceollin phytoalexins.
- Formerly EC 1.14.13.28.
